chromium histidinate
Homo sapiens, Comparative Toxicogenomics Database, MeSH C499843

Chromium histidinate results in increased expression of mRNA:
- GAPDH, GSS, HMOX2, POLD2, PRDX4, SHC1 (PMID 19902159)

Interactions in context:
- chromium histidinate inhibits the reaction [Hydrogen Peroxide results in increased expression of GADD45A mRNA] (PMID 19902159)
- chromium histidinate inhibits the reaction [Hydrogen Peroxide results in increased expression of GAPDH mRNA] (PMID 19902159)
- chromium histidinate inhibits the reaction [Hydrogen Peroxide results in decreased expression of GPX1 mRNA] (PMID 19902159)
- chromium histidinate inhibits the reaction [Hydrogen Peroxide results in increased expression of POLD2 mRNA] (PMID 19902159)
- chromium histidinate inhibits the reaction [Hydrogen Peroxide results in increased expression of SHC1 mRNA] (PMID 19902159)
